4-hydroxycoumarin
Homo sapiens, Comparative Toxicogenomics Database, MeSH C068805

4-hydroxycoumarin results in decreased activity of protein:
- VKORC1, VKORC1L1 (PMID 29581108)

4-hydroxycoumarin analog results in decreased activity of protein:
- GLO1 (PMID 33989593)

Interactions in context:
- 4-hydroxycoumarin inhibits the reaction [VKORC1 protein results in increased reduction of Vitamin K 1] (PMID 29581108)
- 4-hydroxycoumarin inhibits the reaction [VKORC1L1 protein results in increased reduction of Vitamin K 1] (PMID 29581108)

Effects on cell and tissue processes:
- [sodium arsenite affects heterocycle metabolic process] which results in increased abundance of 4-hydroxycoumarin, in Hep G2 Cells (PMID 38734222)
